Reaction: H2O + Ethyl 2-phenylacetate <-> Ethanol + 2-Phenyl acetate (SABIO-RK)
MetaNetX Reaction: MNXR144300

Escherichia coli: penicillin amidase (EC 3.5.1.11).
  - H2O + Ethyl 2-phenylacetate => 2-Phenyl acetate + Ethanol; rate law Michaelis-Menten; pH 7.5, 25 °C; Km(Ethyl 2-phenylacetate) 4.5e-05 M, kcat 170 s^-1, kcat/Km(Ethyl 2-phenylacetate) 3.8e+06 M^-1 s^-1